Plekhf1 (pleckstrin homology and FYVE domain containing 1)
Mus musculus, PhosphoSitePlus regulatory sites

UniProt: Q3TB82

Modified sites with a known effect (2):
- Y208 phosphorylation: LRVCSLCyRELAAQK | domain FYVE | function: molecular association, regulation | process: endocytosis, induced; signaling pathway regulation | protein binding: caveolin-1 (induced) | note: endocytosis of bacteria | PMID 31189603
- Y268 phosphorylation: WPTQVEFyASGVSWS | function: molecular association, regulation | process: endocytosis, induced; signaling pathway regulation | protein binding: caveolin-1 (induced) | note: endocytosis of bacteria | PMID 31189603
